Organism: Homo sapiens
Source: iPTMnet

Substrates (phosphorylation sites) (1):
- BIRC5 (baculoviral IAP repeat containing 5): T34 (UniProt); PMID 11069302

Enzyme: CDK15 (cyclin dependent kinase 15)
